Organism: Mus musculus
Assembly: Homotrimer.

Components:
Col14a1 (Collagen alpha-1(XIV) chain, UniProt Q80X19), 3 copies

Evidence: biological system reconstruction evidence based on inference from background scientific knowledge used in manual assertion (ECO:0005547)
References: PMID 1916105, PMID 17876790

Complex: Collagen type XIV trimer
Complex Portal accession: CPX-2992
Also called: Type XIV collagen

Fibril-associated collagen with interrupted triple helices (FACIT) which appear to play an adhesive role by integrating collagen bundles. It is probably associated with the surface of interstitial collagen fibrils via COL1. The COL2 domain may then serve as a rigid arm which sticks out from the fibril and protrudes the large N-terminal globular domain into the extracellular space, where it might interact with other matrix molecules or cell surface receptors

Properties: Triple-helices consisting of about 1000 amino acids per chain forming a coiled coil structure. Each polypeptide forms a left-handed helix in which every third residue, glycine, comes into the centre of the superhelix.

Gene Ontology: collagen binding (GO:0005518); collagen type XIV trimer (GO:0005596); extracellular matrix structural constituent (GO:0005201)